Organism: Homo sapiens

## Transport
L-Lysine: Extracellular Space => Cytoplasm; transporter in Cell Membrane

## Function
Low-affinity, high capacity permease involved in the transport of the cationic amino acids (arginine, lysine and ornithine). Plays a regulatory role in classical or alternative activation of macrophages

Enzyme or complex: Low affinity cationic amino acid transporter 2 (SLC7A2, UniProt P52569)